Pathway figure: Metabolic adaptation of super-complexes
Paper: Regulation and functional role of the electron transport chain supercomplexes. Sara Cogliati, et al. Biochem Soc Trans. 2021 Dec 17;49(6):2655-2668. PMC8786287, F3
Possible Homo sapiens genes, matched automatically to the figure's text: OPA1, ATF4, SCAF1

Caption: Super-complexes formation undergoes to adaptation upon different metabolic conditions. During development, the formation of super-complexes follows a genetically coordinated timing. Exercise improves super-complexes formation probably trough a ROS/UPR/PERK mediated pathway. Endoplasmic reticulum stress response triggers SCs assembly through the PERK axis that activates both SCAF1 expression and cristae formation. The accumulative damage may be due to ROS increasing is responsible of super-complexes damage during aging and probably also in diabetes mellitus (DM) and heart failure. The massive dependency on anabolic reactions of cancer cells could be responsible of the super-complexes increase. Diet and in particular the ratio NADH/FADH2 modulate super-complexes distribution through RET. The different expression levels of SCAF1 in different tissues could be responsible of the variability in CIII2 + IV and CI + III2 + IV amount. Expression data obtained from Human Protein Atlas available from http://www.proteinatlas.org. The following pdb structures were used to develop this figure: CI (5xtd, Homo sapiens), CIII2 (5xte, Homo sapiens) and CIV (5z62, Homo sapiens).
